# 53BP1-containing complex

Organism: Homo sapiens
Source: CORUM
Purification: anti tag coimmunoprecipitation
Reference: PMID 15856006

53BP1 is involved in DNA damage-induced RPA2 phosphorylation.

Subunits (5):
- XRCC6 (X-ray repair cross complementing 6): X-ray repair cross-complementing protein 6
- RPA2 (replication protein A2): Replication protein A 32 kDa subunit
- TP53BP1 (tumor protein p53 binding protein 1): TP53-binding protein 1
- XRCC5 (X-ray repair cross complementing 5): X-ray repair cross-complementing protein 5
- RPA1 (replication protein A1): Replication protein A 70 kDa DNA-binding subunit

Synonyms: 53BP1-Ku70-Ku80-RPA1-RPA2 complex
Functions: DNA binding; DNA repair; DNA damage response
